Metabolic pathways for production of muconate from glucose and lignin-derived aromatic compounds
Enhancing muconic acid production from glucose and lignin-derived aromatic compounds via increased protocatechuate decarboxylase activity. Christopher W. Johnson, et al. Metab Eng Commun. 2016 Dec;3:111-119. PMC5779730, F1

Metabolic pathways for production of muconate from glucose and lignin-derived aromatic compounds. In P. putida KT2440, glucose is metabolized through the Entner-Doudoroff (ED) and pentose phosphate (PP) pathways to produce phosphoenolpyruvate (PEP) and erythrose 4-phosphate (E4P), which can be condensed to enter the shikimate pathway for aromatic amino acid biosynthesis. An intermediate in the shikimate pathway, 3-dehydroshikimate, can be converted to PCA by the action of a 3-DHS dehydratase, such as AsbF from Bacillus cereus used here. Deletion of the genes encoding the PCA dioxygenase, PcaHG, and integration of genes encoding the PCA decarboxylase AroY from Enterobacter cloacae and two associated proteins, EcdB and EcdD, from enables PCA to be converted to catechol rather than entering the β-ketoadipate pathway. Two paralogous dioxygenases, CatA and CatA2, convert catechol to muconate, which accumulates due to deletion of the genes encoding CatB and CatC, two enzymes required for further metabolism of muconate. Lignin-derived aromatic molecules are metabolized through upper pathways to form catechol in the case of phenol or guaiacol while p-coumarate, ferulate, 4-hydroxybenzoate, and vanillate are metabolized to form PCA, which can then be converted to catechol by the action of the PCA decarboxylase for subsequent conversion to muconate.
